Left side:
- (9Z)-17-hydroxyoctadec-9-enoate 17-O-sophoroside: CHEBI:144058; formula C30H53O13, charge -1; SMILES CC(CCCCCC/C=C\CCCCCCCC(=O)[O-])O[C@@H]1O[C@H](CO)[C@@H](O)[C@H](O)[C@H]1O[C@@H]1O[C@H](CO)[C@@H](O)[C@H](O)[C@H]1O
- acetyl-CoA [acetyl-CoA(4−)]: CHEBI:57288; formula C23H34N7O17P3S, charge -4; SMILES CC(=O)SCCNC(=O)CCNC(=O)[C@H](O)C(C)(C)COP(=O)([O-])OP(=O)([O-])OC[C@H]1O[C@@H](n2cnc3c(N)ncnc32)[C@H](O)[C@@H]1OP(=O)([O-])[O-]
Right side:
- (9Z)-17-[(6-O-acetyl-beta-D-glucosyl-(1->2)-beta-D-glucosyl)oxy]-octadecenoate [17-[(6-O-acetyl-β-D-glucosyl-(1→2)-β-D-glucosyl)oxy]-oleate]: CHEBI:235442; formula C32H55O14, charge -1; SMILES CC(=O)OC[C@H]1O[C@@H](OC(C)CCCCCC/C=C\CCCCCCCC(=O)[O-])[C@H](O[C@@H]2O[C@H](CO)[C@@H](O)[C@H](O)[C@H]2O)[C@@H](O)[C@@H]1O
- CoA [coenzyme A(4−)]: CHEBI:57287; formula C21H32N7O16P3S, charge -4; SMILES CC(C)(COP(=O)([O-])OP(=O)([O-])OC[C@H]1O[C@@H](n2cnc3c(N)ncnc32)[C@H](O)[C@@H]1OP(=O)([O-])[O-])[C@@H](O)C(=O)NCCC(=O)NCCS
Reaction SMILES (left to right): CC(CCCCCC/C=C\CCCCCCCC(=O)[O-])O[C@@H]1O[C@H](CO)[C@@H](O)[C@H](O)[C@H]1O[C@@H]1O[C@H](CO)[C@@H](O)[C@H](O)[C@H]1O.CC(=O)SCCNC(=O)CCNC(=O)[C@H](O)C(C)(C)COP(=O)([O-])OP(=O)([O-])OC[C@H]1O[C@@H](N2C=NC3=C2N=CN=C3N)[C@H](O)[C@@H]1OP(=O)([O-])[O-]>>CC(=O)OC[C@H]1O[C@@H](OC(C)CCCCCC/C=C\CCCCCCCC(=O)[O-])[C@H](O[C@@H]2O[C@H](CO)[C@@H](O)[C@H](O)[C@H]2O)[C@@H](O)[C@@H]1O.CC(C)(COP(=O)([O-])OP(=O)([O-])OC[C@H]1O[C@@H](N2C=NC3=C2N=CN=C3N)[C@H](O)[C@@H]1OP(=O)([O-])[O-])[C@@H](O)C(=O)NCCC(=O)NCCS
Status: approved, chemically balanced.

Enzymes curated in Swiss-Prot (1 proteins, 1 organisms):
- Starmerella bombicola (Yeast) (Candida bombicola): at, Sophorolipid acetyltransferase (G0YF19; physiological direction left-to-right; experimental; PMID:26298016)

Literature: PMID:26298016

These participants make up RHEA:86159: (9Z)-17-hydroxyoctadec-9-enoate 17-O-sophoroside + acetyl-CoA = (9Z)-17-[(6-O-acetyl-beta-D-glucosyl-(1->2)-beta-D-glucosyl)oxy]-octadecenoate + CoA
